Binary COG subcomplex

Organism: Homo sapiens

Subunits:
Conserved oligomeric Golgi complex subunit 5 (COG5, UniProt Q9UP83). Required for normal Golgi function.
Conserved oligomeric Golgi complex subunit 7 (COG7, UniProt P83436). Required for normal Golgi function.